Organism: Pseudomonas aeruginosa (strain ATCC 15692 / DSM 22644 / CIP 104116 / JCM 14847 / LMG 12228 / 1C / PRS 101 / PAO1)

Member: S-methyl-5'-thioinosine phosphorylase, gene PA3004, UniProt Q9HZK1, EC 2.4.2.44
  S-methyl-5'-thioinosine + phosphate => 5-(methylsulfanyl)-alpha-D-ribose 1-phosphate + hypoxanthine [RHEA:30643] PMID:21197954
  Evidence for the pathway: by sequence model

Pathway: purine nucleoside salvage (purine metabolism) in Pseudomonas aeruginosa (strain ATCC 15692 / DSM 22644 / CIP 104116 / JCM 14847 / LMG 12228 / 1C / PRS 101 / PAO1).
